Pathway figure: Regulation mechanism of miR‐128‐3p in BCSCs
Paper: microRNA‐128‐3p overexpression inhibits breast cancer stem cell characteristics through suppression of Wnt signalling pathway by down‐regulating NEK2. Yuanwen Chen, et al. J Cell Mol Med. 2020 Jul;24(13):7353-7369. PMC7339185, F12
Candidate Homo sapiens genes, from OCR of the figure and alias matching: NEK2, CTNNB1, CD24, CD44, PYGO2, NANOG, EGFR, CXCL16

Caption: Regulation mechanism of miR‐128‐3p in BCSCs. miR‐128‐3p was significantly down‐regulated, whereas NEK2 was significantly up‐regulated in breast cancer cells and BCSCs. miR‐128‐3p could directly target and inhibit the expression of NEK2. Down‐regulated miR‐128‐3p activates the Wnt/β‐catenin signalling pathway by up‐regulating NEK2, thus enhancing the BCSC self‐renewal and amplification, as reflected by elevated expression of surface markers (CD24 and CD44), as well as stemness transcription factors (Nanog and﻿ Oct‐4)
